Fluticasone (INN)
KEGG drug D07981
Also called: Fluticaps (TN)

[Properties]
* Formula: C22H27F3O4S
* Exact mass: 444.1582
* Mol weight: 444.51

[Efficacy]
* Anti-inflammatory, Glucocorticoid receptor agonist

[Targets]
* NR3C1 (GR)

[Pathways of the targets]
* Neuroactive ligand-receptor interaction (hsa04080)

[Metabolism]
* Enzyme: CYP3A4

[Class]
* Anti-inflammatory
* DG01955  Corticosteroid
* DG02068  Glucocorticoid
* Metabolizing enzyme substrate
* DG01633  CYP3A/CYP3A4 substrate
* DG02913  CYP3A4 substrate

[Classification]
* Anatomical Therapeutic Chemical (ATC) classification > D DERMATOLOGICALS > D07 CORTICOSTEROIDS, DERMATOLOGICAL PREPARATIONS > D07A CORTICOSTEROIDS, PLAIN > D07AC Corticosteroids, potent (group III) > D07AC17 Fluticasone
* Anatomical Therapeutic Chemical (ATC) classification > R RESPIRATORY SYSTEM > R01 NASAL PREPARATIONS > R01A DECONGESTANTS AND OTHER NASAL PREPARATIONS FOR TOPICAL USE > R01AD Corticosteroids > R01AD08 Fluticasone
* Anatomical Therapeutic Chemical (ATC) classification > R RESPIRATORY SYSTEM > R03 DRUGS FOR OBSTRUCTIVE AIRWAY DISEASES > R03B OTHER DRUGS FOR OBSTRUCTIVE AIRWAY DISEASES, INHALANTS > R03BA Glucocorticoids > R03BA05 Fluticasone
* Drug groups > Anti-inflammatory > DG01955  Corticosteroid > DG02068  Glucocorticoid > DG00420  Fluticasone
* Drug groups > Metabolizing enzyme substrate > DG01633  CYP3A/CYP3A4 substrate > DG02913  CYP3A4 substrate > DG00420  Fluticasone
* Target-based classification of drugs > Nuclear receptors > Estrogen like receptors > 3-Ketosteroid receptor > NR3C1 (GR)
* Drug metabolizing enzymes and transporters [br08309.html] > Drug metabolizing enzymes

[Comment]
* Same as: C07815
* ATC code: D07AC17 R01AD08 R03BA05
* Chemical structure group: DG00420
* Product (DG00420): D01708<JP/US> D06315<JP/US>

[Cross-references]
* CAS: 90566-53-3
* PubChem: 96024676
* ChEBI: 5134
* LigandBox: D07981
* J-GLOBAL: J22.755B
